Members of one enzyme class:

- Transferred entry: 1.18.1.2 (ferredoxin--NADP(+) reductase)
- Transferred entry: 1.18.1.1 (rubredoxin--NAD(+) reductase)

These make up enzyme class EC 1.6.7.-: Oxidoreductases > Acting on NADH or NADPH > With a iron-sulfur protein as acceptor.
